Quantitative description of the interactions among kinase cascades underlying long-term plasticity of Aplysia sensory neurons
Quantitative description of the interactions among kinase cascades underlying long-term plasticity of Aplysia sensory neurons. Yili Zhang, et al. Sci Rep. 2021;11:14931. PMC8298407, F4

Schematic network including transcription factors CREB1/2, regulated by PKA and MAPK signaling pathways. (A) Complete pathways in the extended model. The pathways from Fig. A are represented as solid, thinner, lines, and the pathway numbers are indicated with unfilled circles. The newly added pathways are dashed, thicker lines, and pathway numbers are indicated with filled circles. The PKA and MAPK cascades interact to regulate the phosphorylation and activities of CREB1 and CREB2, which regulate the expression of TBL. TBL subsequently activates TGF-β. Violet denotes two ERK – > TBL pathways: ERK- > RSK- > CREB1- > TBL, pathway 7- > 16- > 19); ERK- > CREB2- > TBL, pathway 17- > 20). Arrowheads indicate activation, circular ends indicate repression. (B) Network highlighting the addition of new pathways, with the previous pathways made transparent.
